Ortholog: oligophrenin-1
KEGG ortholog K20650
Symbol: OPHN1, ARHGAP41

## Diseases
- X-linked syndromic intellectual developmental disorder (H00658)

## Functional classification
- KEGG Orthology (KO) > Brite Hierarchies > Protein families: genetic information processing > Membrane trafficking
- Membrane trafficking > Others > Rho GTPase associated proteins > Rho GTPase-activating proteins

## Genes in model organisms
- Homo sapiens (human): OPHN1
- Mus musculus (house mouse): Ophn1
- Rattus norvegicus (rat): Ophn1
- Danio rerio (zebrafish): ophn1

## Cross-references
- GO: 0005096

## References
- Billuart P et al. Oligophrenin-1 encodes a rhoGAP protein involved in X-linked mental retardation. Nature 392:923-6 (1998) PMID:9582072
